Organism: Buchnera aphidicola subsp. Baizongia pistaciae (strain Bp)

Member: tRNA (guanine-N(7)-)-methyltransferase, gene trmB (bbp_499), UniProt Q89A46, EC 2.1.1.33
  guanosine(46) in tRNA + S-adenosyl-L-methionine = N(7)-methylguanosine(46) in tRNA + S-adenosyl-L-homocysteine [RHEA:42708]
  Evidence for the pathway: by sequence model

Pathway: N(7)-methylguanine-tRNA biosynthesis (trna modification) in Buchnera aphidicola subsp. Baizongia pistaciae (strain Bp).
